Pathway figure: The mechanism of late PC
Paper: Preconditioning: a paradigm shift in the biology of myocardial ischemia. Roberto Bolli. Am J Physiol Heart Circ Physiol. ;292(1):H19-H27. PMC3242363, Fig. 5
Text mining of the figure suggests these Homo sapiens genes: JAK1, JAK2, SRC, LCK, STAT3, STAT1

Caption: Schematic representation of the mechanism of late PC. The PC stimulus activates at least 2 signaling pathways: the PKC∊-Src/Lck-NF-κB pathway and the Janus-activated kinase (JAK)1/JAK2-STAT1/STAT3 pathway. PKC∊ activates the Src and Lck tyrosine kinases, leading to tyrosine phosphorylation of IκBα (the inhibitor of NF-κB); in addition, PKC∊ directly activates IKKα/IKKβ, leading to inhibition of IκBα. NF-κB translocates to the nucleus, where it binds to its cognate sequence on the promoter region of target genes, including iNOS and COX-2. The PC ischemia also activates JAK1 and JAK2, which then tyrosine phosphorylate and activate STAT1 and STAT3. In addition to tyrosine phosphorylation, full activation of STAT1 and STAT3 also requires serine phosphorylation via a PKC∊-Raf-1-MEK1/2-p44/42 MAPK signaling pathway. The activated STAT1/STAT3 heterodimer translocates to the nucleus, where it binds to the promoter of target genes. The combinatorial actions of NF-κB and STAT1/STAT3, and almost certainly other transcription factors, result in transcriptional activation of iNOS, COX-2, HO-1, and ecSOD, leading to the synthesis of the respective proteins. (A multitude of transcription factors are likely to be mobilized during late PC and to lead to the recruitment of cardioprotective genes, acting in concert.) iNOS produces NO, which directly protects the myocardium; in addition, NO activates COX-2, leading to the synthesis of cardioprotective prostanoids, mainly PGI2 and PGE2. It follows from this that the activity of newly synthesized COX-2 protein requires iNOS-dependent NO generation whereas the activity of iNOS does not require COX-2-dependent prostanoid generation; thus COX-2 is downstream of iNOS in the pathophysiological cascade of late PC. In addition, NO can also induce HO-1. Thus iNOS-derived NO can protect the myocardium from recurrent ischemia via direct actions, via activation of COX-2-dependent synthesis of cardioprotective prostanoids, and via generation of HO-1 by-products (CO and biliverdin). Among the products of COX-2, PGE2 and/or PGI2 appear to be the most likely effectors of cytoprotection. A similar upregulation of COX-2 can be elicited pharmacologically by δ-opioid receptor agonists but not by adenosine A1 or A3 receptor agonists.
